Peptidoglycan biosynthesis in Petrotoga mobilis (strain DSM 10674 / SJ95)

Class: Cell wall biogenesis

Member: D-alanine--D-alanine ligase, gene ddl (Pmob_1643), UniProt A9BI46, EC 6.3.2.4
  2 D-alanine + ATP = D-alanyl-D-alanine + ADP + phosphate + H(+) [RHEA:11224]
  Cofactors: Mg(2+), Mn(2+)
  Location: Cytoplasm
  Function: Cell wall formation.
  Evidence for the pathway: by sequence model
Member: Phospho-N-acetylmuramoyl-pentapeptide-transferase, gene mraY (Pmob_1820), UniProt A9BGS8, EC 2.7.8.13
  UDP-N-acetyl-alpha-D-muramoyl-L-alanyl-gamma-D-glutamyl-meso-2,6-diaminopimeloyl-D-alanyl-D-alanine + di-trans,octa-cis-undecaprenyl phosphate = di-trans,octa-cis-undecaprenyl diphospho-N-acetyl-alpha-D-muramoyl-L-alanyl-D-glutamyl-meso-2,6-diaminopimeloyl-D-alanyl-D-alanine + UMP [RHEA:28386]
  Cofactors: Mg(2+)
  Location: Cell inner membrane; Multi-pass membrane protein
  Evidence for the pathway: by sequence model
Member: UDP-N-acetylenolpyruvoylglucosamine reductase, gene murB (Pmob_0974), UniProt A9BJV3, EC 1.3.1.98
  UDP-N-acetyl-alpha-D-muramate + NADP(+) = UDP-N-acetyl-3-O-(1-carboxyvinyl)-alpha-D-glucosamine + NADPH + H(+) [RHEA:12248]
  Cofactors: FAD
  Location: Cytoplasm
  Function: Cell wall formation.
  Evidence for the pathway: by sequence model
Member: UDP-N-acetylmuramoylalanine--D-glutamate ligase, gene murD (Pmob_1819), UniProt A9BGS7, EC 6.3.2.9
  UDP-N-acetyl-alpha-D-muramoyl-L-alanine + D-glutamate + ATP = UDP-N-acetyl-alpha-D-muramoyl-L-alanyl-D-glutamate + ADP + phosphate + H(+) [RHEA:16429]
  Location: Cytoplasm
  Evidence for the pathway: by sequence model
